Curated chemical-gene interactions, Comparative Toxicogenomics Database
Organism: Danio rerio

The compound results in increased expression of mRNA:
- baxa, bcl2a, casp3a, casp9, cxcl8a, il1b, tgfb1a (PMID 34438504)
- cat, cyp19a1a, esr1, hsd3b2, sod1 (PMID 24364672)
- bmp4, nkx2-5, tmbim4 (PMID 34619474)
- cox4i1, cs, sod2 (PMID 35504511)
- havcr1, pax2a (PMID 32818823)
- ndufa6 (PMID 29935464)

The compound results in decreased expression of mRNA:
- cldn10e, il10, oclnb, tgfb1a (PMID 34438504)
- comtb, slc6a3, th, th2 (PMID 33220538)
- bcl2a, gata4, tbx5a (PMID 34619474)
- mt-co1, sdhc (PMID 29935464)
- cyc1 (PMID 35504511)

The compound affects the expression of protein:
- aoc1 (PMID 34438504)

The compound results in increased activity of protein:
- cat (PMID 33220538)

The compound results in increased expression of protein:
- NR5A1 (PMID 24617544)

Interactions in context:
- cyanoginosin LR affects the reaction [the compound affects the expression of AOC1 protein] (PMID 34438504)
- the compound affects the reaction [cyanoginosin LR affects the expression of AOC1 protein] (PMID 34438504)
- cyanoginosin LR promotes the reaction [the compound results in increased expression of BAXA mRNA] (PMID 34438504)
- the compound promotes the reaction [cyanoginosin LR results in increased expression of BAXA mRNA] (PMID 34438504)
- cyanoginosin LR inhibits the reaction [the compound results in increased expression of BCL2A mRNA] (PMID 34438504)
- the compound promotes the reaction [cyanoginosin LR results in increased expression of BCL2A mRNA] (PMID 34438504)
- cyanoginosin LR affects the reaction [the compound results in increased expression of CASP3A mRNA] (PMID 34438504)
- the compound affects the reaction [cyanoginosin LR results in increased expression of CASP3A mRNA] (PMID 34438504)
- [the compound co-treated with cyanoginosin LR] results in decreased expression of CASP3A mRNA (PMID 34438504)
- [the compound co-treated with cyanoginosin LR] results in decreased expression of CASP8 mRNA (PMID 34438504)
- cyanoginosin LR inhibits the reaction [the compound results in increased expression of CASP9 mRNA] (PMID 34438504)
- cyanoginosin LR inhibits the reaction [the compound results in increased expression of CAT mRNA] (PMID 34438504)
- the compound inhibits the reaction [cyanoginosin LR results in increased expression of CAT mRNA] (PMID 34438504)
- [the compound co-treated with cyanoginosin LR] results in decreased expression of CLDN10E mRNA (PMID 34438504)
- cyanoginosin LR promotes the reaction [the compound results in increased expression of CXCL8A mRNA] (PMID 34438504)
- the compound promotes the reaction [cyanoginosin LR results in increased expression of CXCL8A mRNA] (PMID 34438504)
- [the compound co-treated with sodium arsenite] results in increased expression of HAVCR1 mRNA (PMID 32818823)
- cyanoginosin LR promotes the reaction [the compound results in decreased expression of IL10 mRNA] (PMID 34438504)
- cyanoginosin LR affects the reaction [the compound results in increased expression of IL1B mRNA] (PMID 34438504)
- cyanoginosin LR promotes the reaction [the compound results in increased expression of IL1B mRNA] (PMID 34438504)
- the compound affects the reaction [cyanoginosin LR results in increased expression of IL1B mRNA] (PMID 34438504)
- the compound promotes the reaction [cyanoginosin LR results in increased expression of IL1B mRNA] (PMID 34438504)
- the compound inhibits the reaction [cyanoginosin LR results in decreased expression of OCLNB mRNA] (PMID 34438504)
- [the compound co-treated with Cadmium Chloride co-treated with sodium arsenite co-treated with Vanadium co-treated with lead chloride] results in increased expression of PAX2A mRNA (PMID 32818823)
- [the compound co-treated with Cadmium Chloride] results in increased expression of PAX2A mRNA (PMID 32818823)
- [the compound co-treated with sodium arsenite] results in increased expression of PAX2A mRNA (PMID 32818823)
- cyanoginosin LR promotes the reaction [the compound results in increased expression of SOD1 mRNA] (PMID 34438504)
- the compound promotes the reaction [cyanoginosin LR results in increased expression of SOD1 mRNA] (PMID 34438504)
- [cyanoginosin LR co-treated with the compound] results in decreased expression of TGFB1A mRNA (PMID 34438504)
- [the compound co-treated with cyanoginosin LR] results in decreased expression of TGFB1A mRNA (PMID 34438504)
- [the compound co-treated with cyanoginosin LR] results in decreased expression of TJP1A mRNA (PMID 34438504)
- the compound inhibits the reaction [cyanoginosin LR results in increased expression of TP53 mRNA] (PMID 34438504)

Effects on cell and tissue processes:
- the compound affects adult locomotory behavior (PMID 33220538)
- [the compound co-treated with Cadmium Chloride co-treated with sodium arsenite] affects aerobic respiration, in Embryo, Nonmammalian, Mitochondria (PMID 32818823)
- [the compound co-treated with Cadmium Chloride co-treated with sodium arsenite co-treated with Vanadium] results in decreased aerobic respiration, in Embryo, Nonmammalian, Mitochondria (PMID 32818823)
- [the compound co-treated with sodium arsenite] results in increased aerobic respiration, in Embryo, Nonmammalian, Mitochondria (PMID 32818823)
- the compound results in decreased aerobic respiration, in Embryo, Nonmammalian, Mitochondria (PMID 32818823)
- the compound results in decreased aggressive behavior (PMID 29032223)
- the compound results in increased apoptotic process, in Embryo, Nonmammalian, Heart (PMID 36030873)
- the compound results in increased apoptotic process, in Embryo, Nonmammalian, Blood Vessels (PMID 36030873)
- the compound results in increased apoptotic process, in Myocytes, Cardiac (PMID 34619474)
- the compound affects ATP metabolic process, in Embryo, Nonmammalian, Heart (PMID 36030873)
- [the compound affects ATP metabolic process] which results in decreased abundance of Adenosine Triphosphate, in Embryo, Nonmammalian, Heart (PMID 36030873)
- the compound results in decreased calcium-dependent ATPase activity (PMID 34619474)
- the compound results in decreased cellular metabolic process, in Brain, Cells, Cultured (PMID 29935464)
- the compound results in decreased cellular metabolic process, in Brain, Cells (PMID 29935464)
- the compound affects cellular response to chemical stimulus, in Hepatocytes, Cell Line, Intracellular Space (PMID 35608517)
- [the compound affects cellular response to chemical stimulus] which results in decreased metabolism of Tretinoin, in Hepatocytes, Cell Line, Intracellular Space (PMID 35608517)
- [[the compound affects cellular response to chemical stimulus] which results in decreased metabolism of Tretinoin] which results in increased abundance of Tretinoin, in Hepatocytes, Cell Line, Intracellular Space (PMID 35608517)
- [the compound affects cellular response to chemical stimulus] which results in increased abundance of Tretinoin, in Hepatocytes, Cell Line, Intracellular Space (PMID 35608517)
- the compound results in decreased cytochrome-c oxidase activity, in Brain (PMID 29935464)
- the compound affects the reaction [[cyanoginosin LR affects detection of oxidative stress] which affects the abundance of Malondialdehyde], in Intestines (PMID 34438504)
- the compound affects embryo development, in Embryo, Nonmammalian (PMID 34619474, 36030873)
- [the compound affects embryo development] which affects heart development, in Embryo, Nonmammalian, Heart (PMID 34619474, 36030873)
- [the compound affects embryo development] which affects regulation of heart rate, in Embryo, Nonmammalian, Heart (PMID 36030873)
- [the compound affects embryo development] which affects skeletal system development, in Embryo, Nonmammalian, Spine (PMID 36030873)
- [the compound affects embryo development] which affects skeletal system development, in Embryo, Nonmammalian, Tail (PMID 36030873)
- the compound results in decreased exploration behavior (PMID 29935464)
- the compound results in decreased glutamate-cysteine ligase activity, in Brain (PMID 33220538)
- the compound affects glutathione metabolic process, in Brain (PMID 33220538)
- [the compound affects glutathione metabolic process] which results in decreased abundance of Glutathione, in Brain (PMID 33220538)
- the compound affects gravitaxis (PMID 33220538)
- the compound affects hatching, in Embryo, Nonmammalian (PMID 34619474, 36030873)
- the compound results in increased hatching, in Embryo, Nonmammalian (PMID 24364672)
- cyanoginosin LR affects the reaction [[the compound affects lactate metabolic process] which affects the abundance of Lactic Acid], in Intestines (PMID 34438504)
- the compound affects lactate metabolic process, in Intestines (PMID 34438504)
- [the compound affects lactate metabolic process] which affects the abundance of Lactic Acid, in Intestines (PMID 34438504)
- the compound affects the reaction [[cyanoginosin LR affects lactate metabolic process] which affects the abundance of Lactic Acid], in Intestines (PMID 34438504)
- the compound affects larval development (PMID 29032223)
- the compound affects larval locomotory behavior, in Embryo, Nonmammalian (PMID 33359984)
- the compound affects lipid catabolic process, in Brain (PMID 33220538)
- [the compound affects lipid catabolic process] which results in increased abundance of Malondialdehyde, in Brain (PMID 33220538)
- the compound results in decreased locomotion involved in locomotory behavior (PMID 29032223)
- the compound results in decreased memory (PMID 29032223)
- the compound affects microglial cell activation, in Microglia (PMID 33359984)
- the compound results in decreased NADH dehydrogenase (ubiquinone) activity, in Brain (PMID 29935464)
- the compound affects neurotransmitter metabolic process, in Telencephalon (PMID 33220538)
- the compound affects neurotransmitter metabolic process, in Optic Lobe, Nonmammalian (PMID 33220538)
- the compound affects neurotransmitter metabolic process, in Cerebellum (PMID 33220538)
- [the compound affects neurotransmitter metabolic process] which affects the abundance of Norepinephrine, in Telencephalon (PMID 33220538)
- [the compound affects neurotransmitter metabolic process] which results in decreased abundance of 3,4-Dihydroxyphenylacetic Acid, in Optic Lobe, Nonmammalian (PMID 33220538)
- [the compound affects neurotransmitter metabolic process] which results in decreased abundance of 3,4-Dihydroxyphenylacetic Acid, in Cerebellum (PMID 33220538)
- [the compound affects neurotransmitter metabolic process] which results in decreased abundance of Homovanillic Acid, in Optic Lobe, Nonmammalian (PMID 33220538)
- [the compound affects neurotransmitter metabolic process] which results in decreased abundance of Homovanillic Acid, in Cerebellum (PMID 33220538)
- [the compound affects neurotransmitter metabolic process] which results in decreased abundance of Norepinephrine, in Optic Lobe, Nonmammalian (PMID 33220538)
- [the compound affects neurotransmitter metabolic process] which results in decreased abundance of Norepinephrine, in Cerebellum (PMID 33220538)
- [the compound affects neurotransmitter metabolic process] which results in increased abundance of 3,4-Dihydroxyphenylacetic Acid, in Telencephalon (PMID 33220538)
- [the compound affects neurotransmitter metabolic process] which results in increased abundance of Dopamine, in Telencephalon (PMID 33220538)
- [the compound affects neurotransmitter metabolic process] which results in increased abundance of Homovanillic Acid, in Telencephalon (PMID 33220538)
- [the compound affects neurotransmitter metabolic process] which results in increased abundance of Serotonin, in Telencephalon (PMID 33220538)
- the compound affects oocyte growth, in Ovary (PMID 24617544)
- the compound affects oviposition, in Embryo, Nonmammalian (PMID 24364672)
- the compound results in decreased P-type sodium:potassium-exchanging transporter activity (PMID 34619474)
- the compound affects reactive oxygen species metabolic process, in Brain, Cells (PMID 29935464)
- [the compound affects reactive oxygen species metabolic process] which results in increased abundance of Reactive Oxygen Species, in Brain, Cells (PMID 29935464)
- the compound affects regulation of heart rate, in Embryo, Nonmammalian (PMID 34619474)
- the compound affects regulation of membrane potential, in Mesencephalon, Neurons (PMID 33359984)
- the compound affects regulation of mitochondrial membrane potential, in Brain, Cells, Mitochondrial Membranes (PMID 29935464)
- the compound affects regulation of steroid biosynthetic process, in Embryo, Nonmammalian (PMID 24364672)
- the compound affects response to absence of light (PMID 33220538)
- the compound affects social behavior (PMID 33220538)
- the compound results in increased superoxide dismutase activity, in Brain (PMID 33220538)
- the compound affects vasculature development, in Embryo, Nonmammalian, Blood Vessels (PMID 36030873)

Compound: Glyphosate (MeSH D000097797)
